Pathway figure: UPR response underling memory consolidation in Alzheimer's disease
Paper: Memory loss in Alzheimer's disease: are the alterations in the UPR network involved in the cognitive impairment?. Claudia Duran-Aniotz, et al. Front Aging Neurosci. 2014;6:8. PMC3906588, F1
Possible Homo sapiens genes, matched automatically to the figure's text: XBP1, EIF2A, APP, ATF4

Caption: UPR response underling memory consolidation in Alzheimer's disease. Activation of ER stress signaling by abnormal protein misfolding activates several stress kinases leading to phosphorylation of eIF2α, inhibiting protein synthesis. Phosphorylation of eIF2α impairs synaptic function and cognitive processes. The IRE1α/JKN pathway may feed forward to enhance amyloid deposition and AD process, whereas XBP1 has neuroprotective effects against Aβ toxicity, and controls the expression of a cluster of AD-related genes.
